Pathway figure: Proposed mechanism by which PSD-95 interferes with D1–NMDA receptor interaction and uncouples modulation of D1 function by the NMDA receptor
Paper: PSD-95 Uncouples Dopamine–Glutamate Interaction in the D1/PSD-95/NMDA Receptor Complex. Jingping Zhang, et al. J Neurosci. 2009 Mar 4;29(9):2948-2960. PMC2693913, F9
Automatic matches of the figure's words to Homo sapiens gene names (unchecked): PRKAR1A, PRKACG, PRKACA, PRKAR1B, PRKACB, PPP1R1B, NDOR1, DLG4, PRKAR2A, PRKAR2B

Caption: Proposed mechanism by which PSD-95 interferes with D1–NMDA receptor interaction and uncouples modulation of D1 function by the NMDA receptor. A, When activated by DA, stand-alone D1 receptor stimulates adenylate cyclase, increases the production of cAMP, and signals through the PKA/DARPP-32/PP1 cascade to modulate various downstream effectors and substrates, including NMDA receptors. D1 receptors also undergo agonist-induced internalization via the classical dynamin-dependent, vesicle-mediated endocytic pathway (not shown) to regulate the surface availability and responsiveness of the receptor. B, Association with activated NMDA receptors can enhance D1 surface availability and signaling through multiple mechanisms, e.g., inhibition of D1 endocytosis, facilitation of D1 exocytosis (not shown), or allosteric trapping by NMDA receptors (not shown), leading to a reciprocal facilitation of the NMDA receptor through the PKA/DARPP-32/PP1 cascade. C, Presence of PSD-95 in the D1/NMDA receptor complex places a physical as well as a functional (dotted line) barrier between these receptors, weakening their interaction. This barrier could in theory abolish NMDA receptor-dependent D1 surface recruitment, regardless of the mechanisms involved. As a result, D1-mediated cAMP signaling is dampened, NMDA receptor potentiation is suppressed, and the positive D1–NMDA receptor feedback is ultimately antagonized. PSD-95 also promotes constitutive D1 endocytosis, adding another level of inhibition on D1signaling. Line thickness and arrowhead size indicate signaling strength. Red and blue colors indicate stimulation and inhibition, respectively.
